Transcription factor: PER1 (period circadian regulator 1)
Species: Homo sapiens
Database: TRRUST v2
Content: regulatory links found by sentence-based text mining and checked by hand

Activated targets (1):
- BCL2 (BCL2 apoptosis regulator): PMID 19675098

Repressed targets (2):
- BAX (BCL2 associated X, apoptosis regulator): PMID 19675098
- SLC5A1 (solute carrier family 5 member 1): PMID 22526585
